SST-VEDI-1 compound
Rattus norvegicus, Comparative Toxicogenomics Database, MeSH C542006

SST-VEDI-1 compound results in decreased expression of mRNA:
- Sp7 (PMID 19064586)

SST-VEDI-1 compound results in decreased expression of protein:
- Sp7 (PMID 19064586)

Interactions in context:
- SST-VEDI-1 compound inhibits the reaction [BMP2 protein results in increased expression of SP7 mRNA] (PMID 19064586)
- SST-VEDI-1 compound inhibits the reaction [BMP2 protein results in increased expression of SP7 protein] (PMID 19064586)

Effects on cell and tissue processes:
- SST-VEDI-1 compound inhibits the reaction [[BMP2 protein results in increased osteoblast differentiation] which results in increased biomineral tissue development], in Mesenchymal Stem Cells, Cell Line, Transformed (PMID 19064586)
- SST-VEDI-1 compound results in decreased biomineral tissue development, in Bone and Bones, Cell Line, Tumor (PMID 19064586)
- SST-VEDI-1 compound results in decreased calcium ion transmembrane transport, in Bone and Bones, Cell Line, Tumor (PMID 19064586)
- [SST-VEDI-1 compound results in decreased calcium ion transmembrane transport] which results in decreased secretion of Calcium, in Bone and Bones, Cell Line, Tumor (PMID 19064586)
- SST-VEDI-1 compound inhibits the reaction [[BMP2 protein results in increased osteoblast differentiation] which results in increased secretion of Calcium], in Mesenchymal Stem Cells, Cell Line, Transformed (PMID 19064586)
